Reaction: 2 UDP (MNXM1102128) + 2 H(+) (MNXM1) + an XXXG xylogulcan (MNXM741474) = 2 UDP-alpha-D-xylose (MNXM1363954) + a GXGG xylogulcan (MNXM727169)
Mass and charge balanced.
Compounds:
- UDP (MNXM1102128; chebi:58223), C9H11N2O12P2, charge -3, SMILES O=C1C=CN([C@@H]2O[C@H](COP(=O)([O-])OP(=O)([O-])[O-])[C@@H](O)[C@H]2O)C(=O)N1
- H(+) (MNXM1; mnx:PROTON), H, charge 1, SMILES [H+]
- an XXXG xylogulcan (MNXM741474; metacycM:Xyloglucans-Xylose), C39H64O33*2, charge 0, SMILES [*]O[C@@H]1O[C@H](CO)[C@@H](O[C@@H]2O[C@H](CO[C@H]3OC[C@@H](O)[C@H](O)[C@H]3O)[C@@H](O[C@@H]3O[C@H](CO[C@H]4OC[C@@H](O)[C@H](O)[C@H]4O)[C@@H](O[C@@H]4O[C@H](CO[C@H]5OC[C@@H](O)[C@H](O)[C@H]5O)[C@@H](O[*])[C@H](O)[C@H]4O)[C@H](O)[C@H]3O)[C@H](O)[C@H]2O)[C@H](O)[C@H]1O
- UDP-alpha-D-xylose (MNXM1363954; chebi:57632), C14H20N2O16P2, charge -2, SMILES O=C1C=CN([C@@H]2O[C@H](COP(=O)([O-])OP(=O)([O-])O[C@H]3OC[C@@H](O)[C@H](O)[C@H]3O)[C@@H](O)[C@H]2O)C(=O)N1
- a GXGG xylogulcan (MNXM727169; metacycM:GXGG-Xyloglucans), C29H48O25*2, charge 0, SMILES [*]O[C@@H]1O[C@H](CO)[C@@H](O[C@@H]2O[C@H](CO)[C@@H](O[C@@H]3O[C@H](CO[C@H]4OC[C@@H](O)[C@H](O)[C@H]4O)[C@@H](O[C@@H]4O[C@H](CO)[C@@H](O[*])[C@H](O)[C@H]4O)[C@H](O)[C@H]3O)[C@H](O)[C@H]2O)[C@H](O)[C@H]1O

The same reaction in each source database:
- MetaCyc: a GXGG xylogulcan + 2 UDP-alpha-D-xylose => an XXXG xylogulcan + 2 UDP + 2 H+

Names: xyloglucan 6-xylosyltransferase
EC numbers: 2.4.2.39 (xyloglucan 6-xylosyltransferase)
Source identifiers: MetaCyc RXN-12415
MetaNetX MNXR117537
